Level of organisation: Molecular
Cell type: epithelial cell
Organ: lung
Component: process epidermal growth factor-activated receptor activity (GO:0005006), object epidermal growth factor receptor (PR:000006933), action occurrence
Component: process phosphorylation (GO:0016310), object epidermal growth factor receptor (PR:000006933), action increased
Downstream events: Increase, goblet cell number; Increase, Mucin production
Taxa (evidence): human (high), mouse (high), rat (high)
Life stages: Adult (high)
Sex: Mixed (moderate)

Name: Activation, EGFR
Key event 941, AOP-Wiki

Part of:
- EGFR Activation Leading to Decreased Lung Function (AOP 148, as molecular initiating event)

How it works:
The epidermal growth factor receptor (EGFR, also referred to as ERBB1/HER1) is part of the ERBB family of receptor tyrosine kinases comprising another three distinct receptors, ERBB2/NEU/HER2, ERBB3/HER3 and ERBB4/HER4 (Yarden and Sliwkowski, 2001), all of which are transmembrane glycoproteins with an extracellular ligand binding site and an intracellular tyrosine kinase domain. Receptor-ligand binding induces dimerization and internalization, subsequently leading to activation of the receptor through autophosphorylation (Higashiyama et al., 2008).
ERBB family of receptors are expressed in tissues of epithelial, mesenchymal and neuronal origin, and EGFR pathway is involved in wide range of processes such as reproduction, growth and development (Wong, 2003, Yano et al., 2003). EGFR signaling is central to airway epithelial maintenance and mucin production (Burgel and Nadel, 2008), and EGFR expression has been demonstrated in lung epithelial cells under physiological (albeit weakly) as well as pathological conditions in vitro and in vivo (Aida et al., 1994, Burgel and Nadel, 2008, Polosa et al., 1999, O’donnell et al., 2004). Of note, lung epithelial cell EGFR phosphorylation (i.e., activation) was increased under conditions of oxidative stress including exposure to H2O2 (Goldkorn et al., 1998), naphthalene (Van Winkle et al., 1997), cigarette smoke (Marinaş et al., 2011) and in the presence of neutrophils or neutrophil elastase (Kohri et al., 2002, Shao and Nadel, 2005, Shim et al., 2001, Takeyama et al., 2000). EGFR activation by oxidative stress may have a number of root causes: ROS were shown to increase production of EGF, the prime EGFR ligand, by lung epithelial cells (Casalino-Matsuda et al., 2004). Similarly, expression and secretion of TGF-α and AREG, also EGFR ligands, were elevated in human bronchial epithelial cells in response to fine particulate matter (PM2.5) and cigarette smoke exposure (Blanchet et al., 2004, Lemjabbar et al., 2003, Rumelhard et al., 2007). Mechanistically, this process is dependent on activation of metalloproteinases or ADAMs which cleave membrane-bound EGFR ligand precursors, making them locally available to bind to and transactivate EGFR in an autocrine manner (Deshmukh et al., 2005, Val et al., 2012, Yoshisue and Hasegawa, 2004). Furthermore, ligand binding to EGFR itself was shown to lead to H2O2 production, thereby facilitating receptor activation and downstream signaling, partly also through inhibition of EGFR phosphatase PTP1B (DeYulia et al., 2005, DeYulia Jr. and Cárcamo, 2005, Truong and Carroll, 2012). In addition, multiple lines of evidence suggest that oxidative modification, specifically EGFR sulfenylation, contributes to enhanced tyrosine phosphorylation of the receptor and downstream signaling (Paulsen et al., 2011, Truong and Carroll, 2012, Truong et al., 2016).
Classical EGFR downstream signaling involves activation of RAS which subsequently initiates signal transduction through the RAF1/MEK/ERK cascade (Hackel et al., 1999). The activation of this pathway promotes airway epithelial cell proliferation and differentiation, and facilitates epithelial wound repair (Chambard et al., 2007, Berlanga-Acosta et al., 2009). Another principal signaling cascade downstream of EGFR is phosphatidylinositol-3-kinase (PI3K)/protein kinase B (AKT) pathway, which promotes cell proliferation and inhibits apoptosis (Goffin and Zbuk, 2013).
Evidence for Perturbation by Stressor
EGFR activation in respiratory tract epithelial cells can be triggered by exposure to hydrogen peroxide (Goldkorn et al., 1998, Takeyama et al., 2000, Kim et al., 2008, Kim et al., 2010b), ozone (Wu et al., 2015, McCullough et al., 2014, Feng et al., 2016), naphthalene (Van Winkle et al., 1997), cigarette smoke (Takeyama et al., 2001, Yu et al., 2012a), nicotine (Wang et al., 2020b, Martínez-García et al., 2008), benzo[a]pyrene and its diol epoxide metabolite (Kometani et al., 2009, Xu et al., 2012), acrolein (Deshmukh et al., 2008), fine particulate matter (PM 2.5) (Jin et al., 2017, Jeong et al., 2017, Huang et al., 2017, Jiao et al., 2022, Tung et al., 2021, Wang et al., 2020a), carbon nanoparticles (Stöckmann et al., 2018), (Shang et al., 2020), bacterial lipopolysaccharide (LPS) (Takezawa et al., 2016), 2,3-butanedione (Kelly et al., 2019), and other chemical stressors such as hexabromocyclododecane and tetrabromobisphenol A (Koike et al., 2016), 2,3,7,8-tetrachlorodibenzo-p-dioxin (TCDD) (Lee et al., 2011). Some of these stressors induce EGFR pathway activation also in other cell models. In addition to respiratory epithelium, acrolein activated EGFR in human normal oral keratinocytes (Takeuchi et al., 2001, Tsou et al., 2021) as well as in mouse J774A.1 macrophage cell line (Kim et al., 2010a), PM 2.5 induced EGFR activation in human thyroid follicular epithelial Nthy-ori 3-1 cells (Moscatello et al., 2022). Following nicotine treatment EGFR was shown to be activated in MCF10A and MDA-MB-231 breast cancer cells (Nishioka et al., 2011) and in human dysplastic oral keratinocytes (Wisniewski et al., 2018). LPS activates EGFR in several different model systems such as intestinal epithelial cells, RAW 264.7 macrophages, mammary epithelial cells, human intrahepatic biliary epithelial cells (HIBECs), etc (McElroy et al., 2012, Lu et al., 2014, De et al., 2015, Liu et al., 2013). Pro-inflammatory cytokines (e.g. SDF-1α) induce EGFR activity in IMR90 cells and human umbilical vein endothelial cells (HUVECs) (Shang et al., 2020).

How it is measured or detected:
-
Proof of EGFR activation can be derived from protein-analytical techniques such as Western blots of e.g. untreated and treated cell or tissue lysates using specific antibodies targeting the phosphorylated EGFR epitopes (Casalino-Matsuda et al., 2006, Hao et al., 2014).
-
Phosphorylated, hence active EGFR can be detected and quantified also by Enzyme-Linked Immunosorbent Assay (ELISA) (Barbier et al., 2012, Knudsen et al., 2014). Detailed method description and different types of ELISA can be found in Tabatabaei and Ahmed research method article (Tabatabaei and Ahmed, 2022).
-
Suppression of EGFR activity with EGFR inhibitors such as AG1478 and BIBX 1522 or neutralizing antibodies is well suited to demonstrate EGFR’s involvement in signaling (Memon et al., 2020, Perrais et al., 2002, Val et al., 2012, Wang et al., 2019, Yu et al., 2012b).

Taxonomic applicability:
EGFR activation in human, mouse and rat is well documented, and EGF ligands and EGFR are orthologous in these species. EGFR is a driver of human cancer in various tissues and numerous drugs are approved that inhibit EGFR activation (Ciardiello and Tortora, 2008). Although EGFR and its ligands are expressed in human, mouse and rat, species differences have been noted in binding and structure (Nexø and Hansen, 1985), and even can have opposite downstream effects in mouse and rat (Kiley and Chevalier, 2007).

References:
AIDA, S., TAMAI, S., SEKIGUCHI, S. & SHIMIZU, N. 1994. Distribution of epidermal growth factor and epidermal growth factor receptor in human lung: immunohistochemical and immunoelectron-microscopic studies. Respiration, 61, 161-166.
BARBIER, D., GARCIA-VERDUGO, I., POTHLICHET, J., KHAZEN, R., DESCAMPS, D., ROUSSEAU, K., THORNTON, D., SI-TAHAR, M., TOUQUI, L., CHIGNARD, M. & SALLENAVE, J. M. 2012. Influenza A induces the major secreted airway mucin MUC5AC in a protease-EGFR-extracellular regulated kinase-Sp1-dependent pathway. Am J Respir Cell Mol Biol, 47, 149-57.
BERLANGA-ACOSTA, J., GAVILONDO-COWLEY, J., LÓPEZ-SAURA, P., GONZÁLEZ-LÓPEZ, T., CASTRO-SANTANA, M. D., LÓPEZ-MOLA, E., GUILLÉN-NIETO, G. & HERRERA-MARTINEZ, L. 2009. Epidermal growth factor in clinical practice - a review of its biological actions, clinical indications and safety implications. Int Wound J, 6, 331-46.
BLANCHET, S., RAMGOLAM, K., BAULIG, A., MARANO, F. & BAEZA-SQUIBAN, A. 2004. Fine particulate matter induces amphiregulin secretion by bronchial epithelial cells. American Journal of Respiratory Cell and Molecular Biology, 30, 421-427.
BOGDAN, S. & KLÄMBT, C. 2001. Epidermal growth factor receptor signaling. Curr Biol, 11, R292-5.
BURGEL, P.-R. & NADEL, J. A. 2008. Epidermal growth factor receptor-mediated innate immune responses and their roles in airway diseases. European Respiratory Journal, 32, 1068-1081.
CASALINO-MATSUDA, S. M., MONZON, M. E., CONNER, G. E., SALATHE, M. & FORTEZA, R. M. 2004. Role of hyaluronan and reactive oxygen species in tissue kallikrein-mediated epidermal growth factor receptor activation in human airways. Journal of Biological Chemistry, 279, 21606-21616.
CASALINO-MATSUDA, S. M., MONZÓN, M. E. & FORTEZA, R. M. 2006. Epidermal growth factor receptor activation by epidermal growth factor mediates oxidant-induced goblet cell metaplasia in human airway epithelium. Am J Respir Cell Mol Biol, 34, 581-91.
CHAMBARD, J. C., LEFLOCH, R., POUYSSÉGUR, J. & LENORMAND, P. 2007. ERK implication in cell cycle regulation. Biochim Biophys Acta, 1773, 1299-310.
DE, S., ZHOU, H., DESANTIS, D., CRONIGER, C. M., LI, X. & STARK, G. R. 2015. Erlotinib protects against LPS-induced endotoxicity because TLR4 needs EGFR to signal. Proc Natl Acad Sci U S A, 112, 9680-5.
DESHMUKH, H. S., CASE, L. M., WESSELKAMPER, S. C., BORCHERS, M. T., MARTIN, L. D., SHERTZER, H. G., NADEL, J. A. & LEIKAUF, G. D. 2005. Metalloproteinases mediate mucin 5AC expression by epidermal growth factor receptor activation. American Journal of Respiratory and Critical Care Medicine, 171, 305-314.
DESHMUKH, H. S., SHAVER, C., CASE, L. M., DIETSCH, M., WESSELKAMPER, S. C., HARDIE, W. D., KORFHAGEN, T. R., CORRADI, M., NADEL, J. A. & BORCHERS, M. T. 2008. Acrolein-activated matrix metalloproteinase 9 contributes to persistent mucin production. American journal of respiratory cell and molecular biology, 38, 446-454.
DEYULIA, G. J., CÁRCAMO, J. M., BÓRQUEZ-OJEDA, O., SHELTON, C. C. & GOLDE, D. W. 2005. Hydrogen peroxide generated extracellularly by receptor–ligand interaction facilitates cell signaling. Proceedings of the National Academy of Sciences of the United States of America, 102, 5044-5049.
DEYULIA JR., G. J. & CÁRCAMO, J. M. 2005. EGF receptor-ligand interaction generates extracellular hydrogen peroxide that inhibits EGFR-associated protein tyrosine phosphatases. Biochemical and Biophysical Research Communications, 334, 38-42.
FENG, F., JIN, Y., DUAN, L., YAN, Z., WANG, S., LI, F., LIU, Y., SAMET, J. M. & WU, W. 2016. Regulation of ozone‐induced lung inflammation by the epidermal growth factor receptor in mice. Environmental toxicology, 31, 2016-2027.
GOFFIN, J. R. & ZBUK, K. 2013. Epidermal growth factor receptor: pathway, therapies, and pipeline. Clin Ther, 35, 1282-303.
GOLDKORN, T., BALABAN, N., MATSUKUMA, K., CHEA, V., GOULD, R., LAST, J., CHAN, C. & CHAVEZ, C. 1998. EGF-receptor phosphorylation and signaling are targeted by H2O2 redox stress. American Journal of Respiratory Cell and Molecular Biology, 19, 786-798.
GRESIK, E. W., KASHIMATA, M., KADOYA, Y. & YAMASHINA, S. 1998. The EGF system in fetal development. Eur J Morphol, 36 Suppl, 92-7.
GUPTA, C. 1996. The role of epidermal growth factor receptor (EGFR) in male reproductive tract differentiation: stimulation of EGFR expression and inhibition of Wolffian duct differentiation with anti-EGFR antibody. Endocrinology, 137, 905-10.
HACKEL, P. O., ZWICK, E., PRENZEL, N. & ULLRICH, A. 1999. Epidermal growth factor receptors: critical mediators of multiple receptor pathways. Current Opinion in Cell Biology, 11, 184-189.
HAO, Y., KUANG, Z., JING, J., MIAO, J., MEI, L. Y., LEE, R. J., KIM, S., CHOE, S., KRAUSE, D. C. & LAU, G. W. 2014. Mycoplasma pneumoniae modulates STAT3-STAT6/EGFR-FOXA2 signaling to induce overexpression of airway mucins. Infect Immun, 82, 5246-55.
HIGASHIYAMA, S., IWABUKI, H., MORIMOTO, C., HIEDA, M., INOUE, H. & MATSUSHITA, N. 2008. Membrane-anchored growth factors, the epidermal growth factor family: Beyond receptor ligands. Cancer Science, 99, 214-220.
HUANG, L., PU, J., HE, F., LIAO, B., HAO, B., HONG, W., YE, X., CHEN, J., ZHAO, J. & LIU, S. 2017. Positive feedback of the amphiregulin-EGFR-ERK pathway mediates PM2. 5 from wood smoke-induced MUC5AC expression in epithelial cells. Scientific reports, 7, 1-12.
JEONG, S. C., CHO, Y., SONG, M. K., LEE, E. & RYU, J. C. 2017. Epidermal growth factor receptor (EGFR)—MAPK—nuclear factor (NF)‐κB—IL8: A possible mechanism of particulate matter (PM) 2.5‐induced lung toxicity. Environmental toxicology, 32, 1628-1636.
JIAO, J., HU, P., LI, Y., CAI, C., WANG, X. & ZHANG, L. 2022. PM2. 5 Upregulates the Expression of MUC5AC via the EGFR-PI3K Pathway in Human Sinonasal Epithelial Cells. International Archives of Allergy and Immunology, 183, 361-374.
JIN, Y., WU, W., ZHANG, W., ZHAO, Y., WU, Y., GE, G., BA, Y., GUO, Q., GAO, T. & CHI, X. 2017. Involvement of EGF receptor signaling and NLRP12 inflammasome in fine particulate matter‐induced lung inflammation in mice. Environmental toxicology, 32, 1121-1134.
KELLY, F. L., WEINBERG, K. E., NAGLER, A. E., NIXON, A. B., STAR, M. D., TODD, J. L., BRASS, D. M. & PALMER, S. M. 2019. EGFR-dependent IL8 production by airway epithelial cells after exposure to the food flavoring chemical 2, 3-butanedione. Toxicological Sciences, 169, 534-542.
KILEY, S. C. & CHEVALIER, R. L. 2007. Species differences in renal Src activity direct EGF receptor regulation in life or death response to EGF. American Journal of Physiology-Renal Physiology, 293, F895-F903.
KIM, C. E., LEE, S. J., SEO, K. W., PARK, H. M., YUN, J. W., BAE, J. U., BAE, S. S. & KIM, C. D. 2010a. Acrolein increases 5-lipoxygenase expression in murine macrophages through activation of ERK pathway. Toxicology and applied pharmacology, 245, 76-82.
KIM, H. J., PARK, Y.-D., MOON, U. Y., KIM, J.-H., JEON, J. H., LEE, J.-G., BAE, Y. S. & YOON, J.-H. 2008. The role of Nox4 in oxidative stress–induced MUC5AC overexpression in human airway epithelial cells. American Journal of Respiratory Cell and Molecular Biology, 39, 598-609.
KIM, H. J., RYU, J.-H., KIM, C.-H., LIM, J. W., MOON, U. Y., LEE, G. H., LEE, J.-G., BAEK, S. J. & YOON, J.-H. 2010b. Epicatechin gallate suppresses oxidative stress–induced MUC5AC overexpression by interaction with epidermal growth factor receptor. American Journal of Respiratory Cell and Molecular Biology, 43, 349-357.
KNUDSEN, S. L., MAC, A. S., HENRIKSEN, L., VAN DEURS, B. & GRØVDAL, L. M. 2014. EGFR signaling patterns are regulated by its different ligands. Growth Factors, 32, 155-63.
KOHRI, K., UEKI, I. F. & NADEL, J. A. 2002. Neutrophil elastase induces mucin production by ligand-dependent epidermal growth factor receptor activation. American Journal of Physiology - Lung Cellular and Molecular Physiology, 283, L531-40.
KOIKE, E., YANAGISAWA, R. & TAKANO, H. 2016. Brominated flame retardants, hexabromocyclododecane and tetrabromobisphenol A, affect proinflammatory protein expression in human bronchial epithelial cells via disruption of intracellular signaling. Toxicology In Vitro, 32, 212-219.
KOMETANI, T., YOSHINO, I., MIURA, N., OKAZAKI, H., OHBA, T., TAKENAKA, T., SHOJI, F., YANO, T. & MAEHARA, Y. 2009. Benzo [a] pyrene promotes proliferation of human lung cancer cells by accelerating the epidermal growth factor receptor signaling pathway. Cancer letters, 278, 27-33.
LEE, Y. C., OSLUND, K. L., THAI, P., VELICHKO, S., FUJISAWA, T., DUONG, T., DENISON, M. S. & WU, R. 2011. 2,3,7,8-Tetrachlorodibenzo-p-dioxin–induced MUC5AC expression aryl hydrocarbon receptor-independent/EGFR/ERK/p38-dependent SP1-based transcription. American Journal of Respiratory Cell and Molecular Biology, 45, 270-276.
LEMJABBAR, H., LI, D., GALLUP, M., SIDHU, S., DRORI, E. & BASBAUM, C. 2003. Tobacco smoke-induced lung cell proliferation mediated by tumor necrosis factor alpha-converting enzyme and amphiregulin. Journal of Biological Chemistry, 278, 26202-7.
LIU, Z., TIAN, F., FENG, X., HE, Y., JIANG, P., LI, J., GUO, F., ZHAO, X., CHANG, H. & WANG, S. 2013. LPS increases MUC5AC by TACE/TGF-α/EGFR pathway in human intrahepatic biliary epithelial cell. Biomed Res Int, 2013, 165715.
LU, N., WANG, L., CAO, H., LIU, L., VAN KAER, L., WASHINGTON, M. K., ROSEN, M. J., DUBÉ, P. E., WILSON, K. T., REN, X., HAO, X., POLK, D. B. & YAN, F. 2014. Activation of the epidermal growth factor receptor in macrophages regulates cytokine production and experimental colitis. J Immunol, 192, 1013-23.
MARINAŞ, A., CIUREA, P., MĂRGĂRITESCU, C. & COTOI, O. 2011. Expression of epidermal growth factor (EGF) and its receptors (EGFR1 and EGFR2) in chronic bronchitis. Romanian Journal of Morphology and Embryology, 53, 957-966.
MARTÍNEZ-GARCÍA, E., IRIGOYEN, M., ANSÓ, E., MARTÍNEZ-IRUJO, J. J. & ROUZAUT, A. 2008. Recurrent exposure to nicotine differentiates human bronchial epithelial cells via epidermal growth factor receptor activation. Toxicology and applied pharmacology, 228, 334-342.
MCCULLOUGH, S. D., DUNCAN, K. E., SWANTON, S. M., DAILEY, L. A., DIAZ-SANCHEZ, D. & DEVLIN, R. B. 2014. Ozone induces a proinflammatory response in primary human bronchial epithelial cells through mitogen-activated protein kinase activation without nuclear factor-κB activation. American journal of respiratory cell and molecular biology, 51, 426-435.
MCELROY, S. J., HOBBS, S., KALLEN, M., TEJERA, N., ROSEN, M. J., GRISHIN, A., MATTA, P., SCHNEIDER, C., UPPERMAN, J., FORD, H., POLK, D. B. & WEITKAMP, J. H. 2012. Transactivation of EGFR by LPS induces COX-2 expression in enterocytes. PLoS One, 7, e38373.
MEMON, T. A., NGUYEN, N. D., BURRELL, K. L., SCOTT, A. F., ALMESTICA-ROBERTS, M., RAPP, E., DEERING-RICE, C. E. & REILLY, C. A. 2020. Wood smoke particles stimulate MUC5AC overproduction by human bronchial epithelial cells through TRPA1 and EGFR signaling. Toxicological Sciences, 174, 278-290.
MOSCATELLO, C., DI MARCANTONIO, M. C., SAVINO, L., D’AMICO, E., SPACCO, G., SIMEONE, P., LANUTI, P., MURARO, R., MINCIONE, G. & COTELLESE, R. 2022. Emerging Role of Oxidative Stress on EGFR and OGG1-BER Cross-Regulation: Implications in Thyroid Physiopathology. Cells, 11, 822.
NEXØ, E. & HANSEN, H. F. 1985. Binding of epidermal growth factor from man, rat and mouse to the human epidermal growth factor receptor. Biochimica et Biophysica Acta (BBA)-General Subjects, 843, 101-106.
NISHIOKA, T., KIM, H. S., LUO, L. Y., HUANG, Y., GUO, J. & CHEN, C. Y. 2011. Sensitization of epithelial growth factor receptors by nicotine exposure to promote breast cancer cell growth. Breast Cancer Res, 13, R113.
O’DONNELL, R., RICHTER, A., WARD, J., ANGCO, G., MEHTA, A., ROUSSEAU, K., SWALLOW, D., HOLGATE, S., DJUKANOVIC, R. & DAVIES, D. 2004. Expression of ErbB receptors and mucins in the airways of long term current smokers. Thorax, 59, 1032-1040.
PAULSEN, C. E., TRUONG, T. H., GARCIA, F. J., HOMANN, A., GUPTA, V., LEONARD, S. E. & CARROLL, K. S. 2011. Peroxide-dependent sulfenylation of the EGFR catalytic site enhances kinase activity. Nature Chemical Biology, 8, 57-64.
PERRAIS, M., PIGNY, P., COPIN, M. C., AUBERT, J. P. & VAN SEUNINGEN, I. 2002. Induction of MUC2 and MUC5AC mucins by factors of the epidermal growth factor (EGF) family is mediated by EGF receptor/Ras/Raf/extracellular signal-regulated kinase cascade and Sp1. J Biol Chem, 277, 32258-67.
POLOSA, R., PROSPERINI, G., LEIR, S.-H., HOLGATE, S. T., LACKIE, P. M. & DAVIES, D. E. 1999. Expression of c-erbB receptors and ligands in human bronchial mucosa. American Journal of Respiratory Cell and Molecular Biology, 20, 914-923.
RAJARAM, P., CHANDRA, P., TICKU, S., PALLAVI, B. K., RUDRESH, K. B. & MANSABDAR, P. 2017. Epidermal growth factor receptor: Role in human cancer. Indian J Dent Res, 28, 687-694.
RICHANI, D. & GILCHRIST, R. B. 2018. The epidermal growth factor network: role in oocyte growth, maturation and developmental competence. Hum Reprod Update, 24, 1-14.
RUMELHARD, M., RAMGOLAM, K., HAMEL, R., MARANO, F. & BAEZA-SQUIBAN, A. 2007. Expression and role of EGFR ligands induced in airway cells by PM2.5 and its components. European Respiratory Journal, 30, 1064-1073.
SHANG, D., SUN, D., SHI, C., XU, J., SHEN, M., HU, X., LIU, H. & TU, Z. 2020. Activation of epidermal growth factor receptor signaling mediates cellular senescence induced by certain pro-inflammatory cytokines. Aging Cell, 19, e13145.
SHAO, M. X. G. & NADEL, J. A. 2005. Neutrophil elastase induces MUC5AC mucin production in human airway epithelial cells via a cascade involving protein kinase C, reactive oxygen species, and TNF-α-converting enzyme. Journal of Immunology, 175, 4009-4016.
SHIM, J. J., DABBAGH, K., UEKI, I. F., DAO-PICK, T., BURGEL, P. R., TAKEYAMA, K., TAM, D. C. W. & NADEL, J. A. 2001. IL-13 induces mucin production by stimulating epidermal growth factor receptors and by activating neutrophils. American Journal of Physiology - Lung Cellular and Molecular Physiology, 280, L134-40.
STÖCKMANN, D., SPANNBRUCKER, T., ALE-AGHA, N., JAKOBS, P., GOY, C., DYBALLA-RUKES, N., HORNSTEIN, T., KÜMPER, A., KRAEGELOH, A. & HAENDELER, J. 2018. Non-Canonical activation of the epidermal growth factor receptor by carbon nanoparticles. Nanomaterials, 8, 267.
TABATABAEI, M. S. & AHMED, M. 2022. Enzyme-Linked Immunosorbent Assay (ELISA). Methods Mol Biol, 2508, 115-134.
TAKEUCHI, K., KATO, M., SUZUKI, H., AKHAND, A. A., WU, J., HOSSAIN, K., MIYATA, T., MATSUMOTO, Y., NIMURA, Y. & NAKASHIMA, I. 2001. Acrolein induces activation of the epidermal growth factor receptor of human keratinocytes for cell death. Journal of cellular biochemistry, 81, 679-688.
TAKEYAMA, K., DABBAGH, K., SHIM, J. J., DAO-PICK, T., UEKI, I. F. & NADEL, J. A. 2000. Oxidative stress causes mucin synthesis via transactivation of epidermal growth factor receptor: role of neutrophils. Journal of Immunology, 164, 1546-1552.
TAKEYAMA, K., JUNG, B., SHIM, J. J., BURGEL, P.-R., DAO-PICK, T., UEKI, I. F., PROTIN, U., KROSCHEL, P. & NADEL, J. A. 2001. Activation of epidermal growth factor receptors is responsible for mucin synthesis induced by cigarette smoke. American Journal of Physiology - Lung Cellular and Molecular Physiology, 280, L165-L172.
TAKEZAWA, K., OGAWA, T., SHIMIZU, S. & SHIMIZU, T. 2016. Epidermal growth factor receptor inhibitor AG1478 inhibits mucus hypersecretion in airway epithelium. Am J Rhinol Allergy, 30, 1-6.
TRUONG, T. H. & CARROLL, K. S. 2012. Redox regulation of EGFR signaling through cysteine oxidation. Biochemistry, 51, 9954-9965.
TRUONG, T. H., UNG, P. M.-U., PALDE, P. B., PAULSEN, C. E., SCHLESSINGER, A. & CARROLL, K. S. 2016. Molecular basis for redox activation of epidermal growth factor receptor kinase. Cell Chemical Biology, 23, 837-848.
TSOU, H.-H., TSAI, H.-C., CHU, C.-T., CHENG, H.-W., LIU, C.-J., LEE, C.-H., LIU, T.-Y. & WANG, H.-T. 2021. Cigarette smoke containing acrolein upregulates EGFR signaling contributing to oral tumorigenesis in vitro and in vivo. Cancers, 13, 3544.
TUNG, N. T., HO, K.-F., NIU, X., SUN, J., SHEN, Z., WU, F., CAO, J., DUNG, H. B., THUY, T. P. C. & HSIAO, T.-C. 2021. Loss of E-cadherin due to road dust PM2. 5 activates the EGFR in human pharyngeal epithelial cells. Environmental Science and Pollution Research, 28, 53872-53887.
VAL, S., BELADE, E., GEORGE, I., BOCZKOWSKI, J. & BAEZA-SQUIBAN, A. 2012. Fine PM induce airway MUC5AC expression through the autocrine effect of amphiregulin. Archives of Toxicology, 86, 1851-1859.
VAN WINKLE, L. S., ISAAC, J. M. & PLOPPER, C. G. 1997. Distribution of epidermal growth factor receptor and ligands during bronchiolar epithelial repair from naphthalene-induced Clara cell injury in the mouse. American Journal of Pathology, 151, 443.
WANG, G., ZHANG, G., GAO, X., ZHANG, Y., FAN, W., JIANG, J., AN, Z., LI, J., SONG, J. & WU, W. 2020a. Oxidative stress-mediated epidermal growth factor receptor activation regulates PM2. 5-induced over-secretion of pro-inflammatory mediators from human bronchial epithelial cells. Biochimica et Biophysica Acta (BBA)-General Subjects, 1864, 129672.
WANG, J., ZHU, M., WANG, L., CHEN, C. & SONG, Y. 2019. Amphiregulin potentiates airway inflammation and mucus hypersecretion induced by urban particulate matter via the EGFR-PI3Kα-AKT/ERK pathway. Cell Signal, 53, 122-131.
WANG, M.-L., HSU, Y.-F., LIU, C.-H., KUO, Y.-L., CHEN, Y.-C., YEH, Y.-C., HO, H.-L., WU, Y.-C., CHOU, T.-Y. & WU, C.-W. 2020b. Low-dose nicotine activates EGFR signaling via α5-nAChR and promotes lung adenocarcinoma progression. International journal of molecular sciences, 21, 6829.
WISNIEWSKI, D. J., MA, T. & SCHNEIDER, A. 2018. Nicotine induces oral dysplastic keratinocyte migration via fatty acid synthase-dependent epidermal growth factor receptor activation. Experimental cell research, 370, 343-352.
WONG, R. W. 2003. Transgenic and knock-out mice for deciphering the roles of EGFR ligands. Cell Mol Life Sci, 60, 113-8.
WU, W., WAGES, P. A., DEVLIN, R. B., DIAZ-SANCHEZ, D., PEDEN, D. B. & SAMET, J. M. 2015. SRC-mediated EGF receptor activation regulates ozone-induced interleukin 8 expression in human bronchial epithelial cells. Environmental health perspectives, 123, 231-236.
XU, X., BAI, L., CHEN, W., PADILLA, M. T., LIU, Y., KIM, K. C., BELINSKY, S. A. & LIN, Y. 2012. MUC1 contributes to BPDE-induced human bronchial epithelial cell transformation through facilitating EGFR activation. PloS one, 7, e33846.
YANO, S., KONDO, K., YAMAGUCHI, M., RICHMOND, G., HUTCHISON, M., WAKELING, A., AVERBUCH, S. & WADSWORTH, P. 2003. Distribution and function of EGFR in human tissue and the effect of EGFR tyrosine kinase inhibition. Anticancer Res, 23, 3639-50.
YARDEN, Y. & SLIWKOWSKI, M. X. 2001. Untangling the ErbB signalling network. Nat Rev Mol Cell Biol, 2, 127-37.
YOSHISUE, H. & HASEGAWA, K. 2004. Effect of MMP/ADAM inhibitors on goblet cell hyperplasia in cultured human bronchial epithelial cells. Bioscience, Biotechnology, and Biochemistry 68, 2024-2031.
YU, H., LI, Q., KOLOSOV, V. P., PERELMAN, J. M. & ZHOU, X. 2012a. Regulation of cigarette smoke‐mediated mucin expression by hypoxia‐inducible factor‐1α via epidermal growth factor receptor‐mediated signaling pathways. Journal of Applied Toxicology, 32, 282-292.
YU, H., ZHOU, X., WEN, S. & XIAO, Q. 2012b. Flagellin/TLR5 responses induce mucus hypersecretion by activating EGFR via an epithelial cell signaling cascades. Exp Cell Res, 318, 723-31.